Possible Homo sapiens genes, matched automatically to the figure's text: SLC1A2, BCL2, MAPK3, CHMP2A

Caption: The proposed mechanisms of Emodin on the protection effect in a rat MCAO model: Emodin prevents glutamate release through GLT-1 and decreases ROS production, resulting in suppression of apoptosis. Additionally, Emodin stimulates p-ERK1/2 expression and blocks caspase-3 to decrease apoptosis via the regulation of Bcl-2 gene.
Paper: Neuroprotective Effects of Emodin against Ischemia/Reperfusion Injury through Activating ERK-1/2 Signaling Pathway. Stephen Wan Leung, et al. Int J Mol Sci. 2020 Apr;21(8):2899. PMC7215870, F5
Pathway figure: Proposed mechanisms of Emodin on the protection effect in a rat MCAO model: Emodin prevents glutamate release through GLT-1 and decreases ROS production, resulting in suppression of apoptosis
